Curated chemical-gene interactions, Comparative Toxicogenomics Database
Organism: Larus argentatus

The compound results in increased expression of protein:
- CYP1A1 (PMID 11544144)

Compound: beta-Naphthoflavone (MeSH D019324)
